Type: protein
Organism: Homo sapiens

Targets:
[this protein] increases the expression of MYOD1 by transcriptional regulation (indirect). PMID 20978076
[this protein] represses the expression of GNRH1 by transcriptional regulation (indirect). PMID 19106114
[this protein] represses the expression of TBX1 by transcriptional regulation (indirect). PMID 20129917

Regulator: PITX2
Identifier: Q99697
Protein name: Pituitary homeobox 2